Organism: Homo sapiens
Source: CollecTRI
Content: signed transcription factor to target gene interactions collected from curated and text-mined resources

Targets with no sign in the literature, counted as activated by default (1):
- CHD4 (chromodomain helicase DNA binding protein 4): ExTRI; PMID 24440720

Transcription factor: ZFHX4 (zinc finger homeobox 4)
